Organism: Methanosarcina mazei (strain ATCC BAA-159 / DSM 3647 / Goe1 / Go1 / JCM 11833 / OCM 88) (Methanosarcina frisia)

Sub-pathway: L-leucine from 3-methyl-2-oxobutanoate
Step 1 of 4: Probable 2-isopropylmalate synthase, gene leuA (MM_1284), UniProt P58968, EC 2.3.3.13
  3-methyl-2-oxobutanoate + acetyl-CoA + H2O = (2S)-2-isopropylmalate + CoA + H(+) [RHEA:21524]
  Function: Catalyzes the condensation of the acetyl group of acetyl-CoA with 3-methyl-2-oxobutanoate (2-oxoisovalerate) to form 3-carboxy-3-hydroxy-4-methylpentanoate (2-isopropylmalate).
Step 2 of 4: Probable 3-isopropylmalate dehydratase large subunit, gene leuC (MM_2373), UniProt Q8PUG1, EC 4.2.1.33
  (2R,3S)-3-isopropylmalate = (2S)-2-isopropylmalate [RHEA:32287]
  Cofactors: [4Fe-4S] cluster
  Function: Catalyzes the isomerization between 2-isopropylmalate and 3-isopropylmalate, via the formation of 2-isopropylmaleate.
  Evidence for the pathway: by sequence model
Step 2 of 4: 3-isopropylmalate dehydratase small subunit, gene leuD (MM_1490), UniProt Q8PWT6, EC 4.2.1.33
  (2R,3S)-3-isopropylmalate = (2S)-2-isopropylmalate [RHEA:32287]
  Function: Catalyzes the isomerization between 2-isopropylmalate and 3-isopropylmalate, via the formation of 2-isopropylmaleate.

Pathway: L-leucine biosynthesis (amino-acid biosynthesis) in Methanosarcina mazei (strain ATCC BAA-159 / DSM 3647 / Goe1 / Go1 / JCM 11833 / OCM 88) (Methanosarcina frisia).
